# 11-Deoxylandomycinone <=> Landomycin H
KEGG reaction R09347

Equation:
11-Deoxylandomycinone <=> Landomycin H

Compounds:
- 11-Deoxylandomycinone (C18682, C19H14O5)
- Landomycin H (C18683, C25H24O8)

Substrate-product pairs:
- 11-Deoxylandomycinone / Landomycin H (RC00171)

Pathways:
- Biosynthesis of type II polyketide products (map01057)
- Biosynthesis of secondary metabolites (map01110)

Orthologs:
- D-olivosyltransferase (lndGT2, lanGT2, K15931)

Comment:
- D-olivosyltransferase, lndGT2, lanGT2
